Type: synthetic organic

Targets:
aurora kinase A [AURKA] (inhibitor, inhibition; pKi 7.2; human; PMID 19447622)
glycogen synthase kinase 3 beta [GSK3B] (inhibitor, inhibition; pKi 7.7; human; PMID 19447622)
SRC proto-oncogene, non-receptor tyrosine kinase [SRC] (inhibitor, inhibition; pKi 7.1; human; PMID 19447622)

Ligand: GSK-3 inhibitor XIII